EC 1.1.1.205: IMP dehydrogenase (BRENDA) (part 13 of 15)

Protein in Toxoplasma gondii: Q4VRV8 (Q4VRV8: large splicing variant IMPDH; strains RH and RHDELTATHX, opportunistic apicomplexan parasite, two splicing variants, a short and a large one; Q4VRV8: short splicing variant IMPDH-S; strains RH and RHDELTATHX, opportunistiuc apicomplexan parasite, two splicing variants, a short and a large one) [Sullivan 2005]; studied in [Hedstrom 2009]
Natural substrates and products in Toxoplasma gondii: inosine 5'-phosphate + NAD+ + H2O -> xanthosine 5'-phosphate + NADH [Sullivan 2005]; the parasite damages fetuses in utero and threatens immunocompromized individuals [Sullivan 2005]
Cofactors in Toxoplasma gondii: NAD+ [Sullivan 2005]
Inhibitors (-) in Toxoplasma gondii: CH2-SAD (i.e. 4-carboxamido-2-beta-D-ribofuranosylselenazolyl adenosine methylenediphosphonic acid, an adenine dinucleotide analogue nonhydrolyzable beta-methylene derivative) [Sullivan 2005]; CH2-TAD (i.e. 4-carboxamido-2-beta-D-ribofuranosylthiazolyl adenosine methylenediphosphonic acid, an adenine dinucleotide analogue nonhydrolyzable beta-methylene derivative) [Sullivan 2005]; inosine 5'-phosphate [Sullivan 2005]; no inhibition by tiazofurin and seleno-thiazofurin [Sullivan 2005]; Mycophenolic acid (uncompetitive to NAD+) [Sullivan 2005]; NAD+ [Sullivan 2005]; SAD (i.e. selenazole-4-carboxamido adenine diphosphonic acid, an adenine dinucleotide analogue) [Sullivan 2005]; TAD (i.e. thiazole-4-carboxamide adenine dinucleotide, an adenine dinucleotide analogue) [Sullivan 2005]
Ki in Toxoplasma gondii: 0.00003 mM for Mycophenolic acid (pH 8.0, 37°C, recombinant enzyme) [Sullivan 2005]; 0.00038 mM for CH2-SAD (pH 8.0, 37°C, recombinant enzyme) [Sullivan 2005]; 0.00098 mM for CH2-TAD (pH 8.0, 37°C, recombinant enzyme) [Sullivan 2005]; 0.0018 mM for TAD (pH 8.0, 37°C, recombinant enzyme) [Sullivan 2005]; 0.0018 mM for SAD (pH 8.0, 37°C, recombinant enzyme) [Sullivan 2005]; 4.5 mM for inosine 5'-phosphate (pH 8.0, 37°C, recombinant enzyme) [Sullivan 2005]
KM in Toxoplasma gondii: 0.144 mM for NAD+ (pH 8.0, 37°C, recombinant enzyme) [Sullivan 2005]
kcat in Toxoplasma gondii: 0.98 s-1 for NAD+ (pH 8.0, 37°C, recombinant enzyme) [Sullivan 2005]; 0.98 s-1 for inosine 5'-phosphate (pH 8.0, 37°C, recombinant enzyme) [Sullivan 2005]
Source tissue in Toxoplasma gondii: tachyzoite (cultured in primary human foreskin fibroblasts) [Sullivan 2005]
pH optimum in Toxoplasma gondii: 8 (assay at) [Sullivan 2005]
Temperature optimum in Toxoplasma gondii: 37 °C (assay at) [Sullivan 2005]
Cloning in Toxoplasma gondii: DNA and amino acid sequence determination and analysis, two splicing variants, a short and a large one, overview [Sullivan 2005]; DNA and amino acid sequence determination and analysis, two splicing variants, a short and a large one, overview, expression of FLAG-tagged large splicing variant in the parasite with localization in the cytoplasm [Sullivan 2005]
Purification in Toxoplasma gondii: recombinant FLAG-tagged large splicing variant by immunoaffinity [Sullivan 2005]
Application in Toxoplasma gondii: drug development (the enzyme is a target in parasite treatment and elimination) [Sullivan 2005]
Names used in Toxoplasma gondii: IMPDH [Sullivan 2005, Hedstrom 2009]; IMPDH-S [Sullivan 2005]; inosine 5'-monophosphate dehydrogenase [Hedstrom 2009]

Protein in Staphylococcus aureus: studied in [Hedstrom 2009]; guaB (P99106) [Alexandre 2015]
Natural substrates and products in Staphylococcus aureus: IMP + NAD+ + H2O -> XMP + NADH + H+ [Alexandre 2015]
Substrates and products in Staphylococcus aureus: inosine 5'-phosphate + NAD+ + H2O -> xanthosine 5'-phosphate + NADH + H+ [Hedstrom 2009]
Cofactors in Staphylococcus aureus: NAD+ [Hedstrom 2009, Alexandre 2015]
Metals and ions in Staphylococcus aureus: MgATP2- (MgATP2- has no effect on the catalytic activity of class II IMPDHsa, but has a role in the modulation of the quaternary structure of class II IMPDHs) [Alexandre 2015]
Activators (+) in Staphylococcus aureus: MgATP2- (MgATP2- has no effect on the catalytic activity of class II IMPDHsa, but has a role in the modulation of the quaternary structure of class II IMPDHs) [Alexandre 2015]
Inhibitors (-) in Staphylococcus aureus: mizoribine [Hedstrom 2009]; Mycophenolic acid [Hedstrom 2009]
KM in Staphylococcus aureus: Michaelis-Menten kinetics [Alexandre 2015]; 0.196 mM for IMP (pH 8.0, 30°C, recombinant enzyme, without MgATP2-) [Alexandre 2015]; 0.197 mM for IMP (pH 8.0, 30°C, recombinant enzyme, with MgATP2-) [Alexandre 2015]; 1.762 mM for NAD+ (pH 8.0, 30°C, recombinant enzyme, with MgATP2-) [Alexandre 2015]; 2.35 mM for NAD+ (pH 8.0, 30°C, recombinant enzyme, without MgATP2-) [Alexandre 2015]
Function in Staphylococcus aureus: evolution (classification of bacterial IMPDHs according to the regulation of their catalytic properties and their quaternary structures. Class I IMPDHs are cooperative enzymes for IMP, which are activated by MgATP2- and are octameric in all tested conditions. On the other hand, class II IMPDHs behave as Michaelis-Menten enzymes for both substrates and are tetramers in their apo state or in the presence of IMP, which are shifted to octamers in the presence of NAD+ or MgATP2-) [Alexandre 2015]; metabolism (the enzyme occupies a key position in purine nucleotide metabolism catalyzing the rate-limiting NAD-dependent oxidation of IMP to XMP) [Alexandre 2015]; IMPDH shares a two-domain organization composed of one catalytic domain, a (beta/alpha)8 barrel, and a smaller flanking domain, containing two CBS modules, forming together the so-called Bateman domain, model for the quaternary structure modulation [Alexandre 2015]; physiological function (IMPDH functional regulation, overview) [Alexandre 2015]
Subunits in Staphylococcus aureus: IMPDH shares a two-domain organization composed of one catalytic domain, a (beta/alpha)8 barrel, and a smaller flanking domain, containing two CBS modules, forming together the so-called Bateman domain, model for the quaternary structure modulation [Alexandre 2015]; tetramer or octamer (the quaternary structure of the second class IMPDHsa oscillates between tetramer and octamer. Enzyme IMPDHsa is tetrameric in the apo state. In the presence of IMP, class II IMPDHs remain tetrameric) [Alexandre 2015]
Molecular weight in Staphylococcus aureus: 218000 Da (recombinant tetrameric enzyme, gel filtration and analytical ultracentrifugation) [Alexandre 2015]; 440000 Da (recombinant octameric enzyme, gel filtration and analytical ultracentrifugation) [Alexandre 2015]
pH optimum in Staphylococcus aureus: 9.2 [Alexandre 2015]
Temperature optimum in Staphylococcus aureus: 30 °C (assay at) [Alexandre 2015]
Cloning in Staphylococcus aureus: gene guaB, sequence comparisons, functional recombinant overexpression of the His-tagged soluble enzyme in Escherichia coli strain BL21(DE3)/pDIA17 [Alexandre 2015]
Purification in Staphylococcus aureus: recombinant soluble His-tagged enzyme from Escherichia coli strain BL21(DE3)/pDIA17 by nickel affinity chromatography and gel filtration [Alexandre 2015]
Names used in Staphylococcus aureus: IMPDH [Hedstrom 2009, Alexandre 2015]; inosine 5'-monophosphate dehydrogenase [Hedstrom 2009]; class II IMPDH [Alexandre 2015]; guaB [Alexandre 2015]; inosine-5'-monophosphate dehydrogenase [Alexandre 2015]

Protein in Leishmania donovani: studied in [Wilson 1991, Dobie 2007, Shu 2008]; P21620 [Hedstrom 2009]
Substrates and products in Leishmania donovani: inosine 5'-phosphate + NAD+ + H2O -> xanthosine 5'-phosphate + NADH [Wilson 1991]; inosine 5'-phosphate + NAD+ + H2O -> xanthosine 5'-phosphate + NADH (enzyme is highly specific for both inosine 5'-phosphate and NAD+) [Dobie 2007]; inosine 5'-phosphate + NAD+ + H2O -> xanthosine 5'-phosphate + NADH + H+ [Hedstrom 2009, Shu 2008]
Cofactors in Leishmania donovani: NAD+ [Wilson 1991, Hedstrom 2009]; NAD+ (dependent on) [Shu 2008]
Inhibitors (-) in Leishmania donovani: Mycophenolic acid [Wilson 1991, Dobie 2007, Hedstrom 2009, Shu 2008]; GMP [Dobie 2007]; XMP [Dobie 2007]; mizoribine [Hedstrom 2009]
Ki in Leishmania donovani: 0.000025 mM for Mycophenolic acid (pH 7.5, 25°C) [Dobie 2007]; 0.026 mM for XMP (pH 7.5, 25°C) [Dobie 2007]; 0.21 mM for GMP (pH 7.5, 25°C) [Dobie 2007]; 0.0000002 mM for Mycophenolic acid [Shu 2008]
KM in Leishmania donovani: 0.033 mM for inosine 5'-phosphate (pH 7.5, 25°C) [Dobie 2007]; 0.39 mM for NAD+ (pH 7.5, 25°C) [Dobie 2007]
Function in Leishmania donovani: physiological function (is a key enzyme in the biosynthesis of purine nucleotides) [Shu 2008]
Localisation in Leishmania donovani: glycosome [Dobie 2007]
Subunits in Leishmania donovani: IMPDH associates tightly with glycosomal protein sorting receptor PEX5 [Dobie 2007]; tetramer (4 * 55000, SDS-PAGE) [Dobie 2007]
Molecular weight in Leishmania donovani: 55560 Da (calculated from amino acid sequence) [Wilson 1991]; 55000 Da (4 * 55000, SDS-PAGE) [Dobie 2007]; 204000 Da (gel filtration) [Dobie 2007]
Storage in Leishmania donovani: -80°C, purified protein remains active for more than 18 months [Dobie 2007]
Cloning in Leishmania donovani: genes from: Leishmania donovani [Wilson 1991]; expression in Escherichia coli [Dobie 2007]
Names used in Leishmania donovani: IMPDH [Hedstrom 2009, Shu 2008]; inosine 5'-monophosphate dehydrogenase [Hedstrom 2009]; inosine monophosphate dehydrogenase [Shu 2008]

Protein in Sus scrofa: studied in [Pugh 1993]; IMPDH1 (F1SML7) (IMPDH1) [Barjau Perez-Milicua 2015]
Natural substrates and products in Sus scrofa: IMP + NAD+ + H2O -> XMP + NADH + H+ [Barjau Perez-Milicua 2015]
Substrates and products in Sus scrofa: IMP + NAD+ + H2O <=> XMP + NADH + H+ [Pugh 1993]
Cofactors in Sus scrofa: NAD+ [Barjau Perez-Milicua 2015]
Metals and ions in Sus scrofa: K+ [Pugh 1993]
Inhibitors (-) in Sus scrofa: 6-Chloro-9-beta-D-ribofuranosylpurine 5 '-phosphate (acts at the IMP binding site) [Pugh 1993]; AMP [Pugh 1993]; GMP [Pugh 1993]; NAD+ (44% inhibition at 1.5 M) [Pugh 1993]; NH4+ (25% inhibition at 2.12 M) [Pugh 1993]; xanthosine 5'-phosphate [Pugh 1993]
Ki in Sus scrofa: 0.05 mM for GMP [Pugh 1993]; 0.085 mM for xanthosine 5'-phosphate [Pugh 1993]; 0.282 mM for AMP [Pugh 1993]
KM in Sus scrofa: 0.007 mM for IMP [Pugh 1993]; 0.016 mM for NAD+ [Pugh 1993]
Specific activity in Sus scrofa: 0.57 µmol/min/mg [Pugh 1993]
Function in Sus scrofa: evolution (comparison of enzyme activity and purine metabolite concentration in erythrocytes and plasma from a non-diving mammal (domestic pig) than from diving mammals (river otter and northern elephant seal). IMPDH activity in erythrocytes from domestic pig, Sus scrofa, is higher than that of erythrocytes from river otter, Lontra longicaudis annectens, and northern elephant seal, Mirounga angustirostris. IMPDH activities as well as HX, IMP, XMP and guanine (GDP and GTP), and adenine (AMP, ADP and ATP) nucleotides concentrations in plasma and erythrocytes from diving mammals are lower than those from a non-diving mammal) [Barjau Perez-Milicua 2015]
Localisation in Sus scrofa: soluble [Barjau Perez-Milicua 2015]
Source tissue in Sus scrofa: blood plasma [Barjau Perez-Milicua 2015]; erythrocyte [Barjau Perez-Milicua 2015]
Molecular weight in Sus scrofa: 57000 Da (SDS-PAGE) [Pugh 1993]
pH optimum in Sus scrofa: 8 [Pugh 1993]
pH range in Sus scrofa: 7.5-9 (pH 7.5: about 50% of activity maximum, pH 9: about 50% of activity maximum) [Pugh 1993]
Storage in Sus scrofa: -20, no significant loss of activity for serveral weeks after ammonium sulfate precipitation, no loss of activity after Sephacryl S400 chromatography [Pugh 1993]
Purification in Sus scrofa: homogeneity [Pugh 1993]
Names used in Sus scrofa: IMPDH [Barjau Perez-Milicua 2015]; inosine 5-monophosphate dehydrogenase [Barjau Perez-Milicua 2015]

Protein in Bacillus amyloliquefaciens: D1MF29 (a guanosine overproducing strain) [Wang 2014]
Natural substrates and products in Bacillus amyloliquefaciens: IMP + NAD+ + H2O -> XMP + NADH + H+ [Wang 2014]
Cofactors in Bacillus amyloliquefaciens: NAD+ [Wang 2014]
KM in Bacillus amyloliquefaciens: 0.012 mM for IMP (pH 8.0, 40°C, recombinant wild-type enzyme and mutant P166S and K481E) [Wang 2014]; 0.013 mM for IMP (pH 8.0, 40°C, recombinant mutant enzyme IMPDHDELTACBS) [Wang 2014]; 2.7 mM for NAD+ (pH 8.0, 40°C, recombinant mutant K481E) [Wang 2014]; 3.1 mM for NAD+ (pH 8.0, 40°C, recombinant wild-type enzyme and mutant IMPDHDELTACBS) [Wang 2014]; 3.2 mM for NAD+ (pH 8.0, 40°C, recombinant mutant P166S) [Wang 2014]
kcat in Bacillus amyloliquefaciens: 4 s-1 for NAD+ (pH 8.0, 40°C, recombinant wild-type enzyme and mutant K481E) [Wang 2014]; 5 s-1 for IMP (pH 8.0, 40°C, recombinant mutant enzymes, P166S, K481E, and IMPDHDELTACBS) [Wang 2014]; 5.1 s-1 for IMP (pH 8.0, 40°C, recombinant wild-type enzyme) [Wang 2014]; 15 s-1 for NAD+ (pH 8.0, 40°C, recombinant wild-type enzyme and mutant P166S) [Wang 2014]; 16 s-1 for NAD+ (pH 8.0, 40°C, recombinant mutant enzyme IMPDHDELTACBS) [Wang 2014]
kcat/KM in Bacillus amyloliquefaciens: 1.6 mM-1 s-1 for NAD+ (pH 8.0, 40°C, recombinant mutant K481E) [Wang 2014]; 4.6 mM-1 s-1 for NAD+ (pH 8.0, 40°C, recombinant mutant P166S) [Wang 2014]; 4.9 mM-1 s-1 for NAD+ (pH 8.0, 40°C, recombinant wild-type enzyme) [Wang 2014]; 5.2 mM-1 s-1 for NAD+ (pH 8.0, 40°C, recombinant mutant IMPDHDELTACBS) [Wang 2014]; 40-43 mM-1 s-1 for IMP (pH 8.0, 40°C, recombinant wild-type enzyme, and recombinant mutant enzymes, P166S, K481E, and IMPDHDELTACBS) [Wang 2014]
Variants in Bacillus amyloliquefaciens: K481E (site-directed mutagenesis, site 481 is a key mutation site to affect the NAD+ affinity, which accounts for the higher catalytic efficiency of the IMPDH mutant compared to the wild-type enzyme) [Wang 2014]; construction of a deletion mutant IMPDHDELTACBS lacking the CBS domains [Wang 2014]; P166S (site-directed mutagenesis, the mutant shows unaltered catalytic activity compared to the wild-type enzyme) [Wang 2014]
pH optimum in Bacillus amyloliquefaciens: 8 [Wang 2014]
pH range in Bacillus amyloliquefaciens: 6-9 (activity range, profile overview) [Wang 2014]
Temperature optimum in Bacillus amyloliquefaciens: 40 °C [Wang 2014]
Temperature range in Bacillus amyloliquefaciens: 15-55 °C (activity range, profile overview) [Wang 2014]
Cloning in Bacillus amyloliquefaciens: gene guaB, recombinant overexpression of wild-type and mutant enzymes in Escherichia coli strain BL21(DE3) [Wang 2014]
Purification in Bacillus amyloliquefaciens: recombinant wild-type and mutant enzymes from Escherichia coli strain Bl21(DE3) [Wang 2014]
Names used in Bacillus amyloliquefaciens: IMPDH [Wang 2014]; inosine monophosphate dehydrogenase [Wang 2014]

Protein in Burkholderia thailandensis: guaB (Q2SWW9) [Alexandre 2015]
Natural substrates and products in Burkholderia thailandensis: IMP + NAD+ + H2O -> XMP + NADH + H+ [Alexandre 2015]
Cofactors in Burkholderia thailandensis: NAD+ [Alexandre 2015]
Metals and ions in Burkholderia thailandensis: MgATP has no significant effect on the catalytic activity of IMPDHbt [Alexandre 2015]
Activators (+) in Burkholderia thailandensis: MgATP has no significant effect on the catalytic activity of IMPDHbt. The ATP analogue ATP-gamma-AmNS does not bind to enzyme IMPDHbt [Alexandre 2015]
KM in Burkholderia thailandensis: Michaelis-Menten kinetics [Alexandre 2015]; 0.039 mM for IMP (pH 8.0, 30°C, recombinant enzyme, with MgATP) [Alexandre 2015]; 0.052 mM for IMP (pH 8.0, 30°C, recombinant enzyme, without MgATP) [Alexandre 2015]; 0.355 mM for NAD+ (pH 8.0, 30°C, recombinant enzyme, without MgATP) [Alexandre 2015]; 0.418 mM for NAD+ (pH 8.0, 30°C, recombinant enzyme, with MgATP) [Alexandre 2015]
Function in Burkholderia thailandensis: evolution (classification of bacterial IMPDHs according to the regulation of their catalytic properties and their quaternary structures. Class I IMPDHs are cooperative enzymes for IMP, which are activated by MgATP and are octameric in all tested conditions. On the other hand, class II IMPDHs behave as Michaelis-Menten enzymes for both substrates and are tetramers in their apo state or in the presence of IMP, which are shifted to octamers in the presence of NAD+ or MgATP) [Alexandre 2015]; metabolism (the enzyme occupies a key position in purine nucleotide metabolism catalyzing the rate-limiting NAD-dependent oxidation of IMP to XMP) [Alexandre 2015]; IMPDH shares a two-domain organization composed of one catalytic domain, a (beta/alpha)8 barrel, and a smaller flanking domain, containing two CBS modules, forming together the so-called Bateman domain, model for the quaternary structure modulation [Alexandre 2015]; physiological function (IMPDH functional regulation, overview) [Alexandre 2015]
Subunits in Burkholderia thailandensis: IMPDH shares a two-domain organization composed of one catalytic domain, a (beta/alpha)8 barrel, and a smaller flanking domain, containing two CBS modules, forming together the so-called Bateman domain, model for the quaternary structure modulation [Alexandre 2015]; octamer (the quaternary structure of the second class IMPDHbt oscillates between tetramer and octamer. IMPDHba is predominantly octameric. In the presence of IMP, class II IMPDHs remain tetrameric, while in the presence of NAD, IMPDHbt is predominantly octameric) [Alexandre 2015]
Molecular weight in Burkholderia thailandensis: 218000 Da (recombinant enzyme, gel filtration and analytical ultracentrifugation) [Alexandre 2015]
pH optimum in Burkholderia thailandensis: 8 [Alexandre 2015]
Temperature optimum in Burkholderia thailandensis: 30 °C (assay at) [Alexandre 2015]
Thermal stability in Burkholderia thailandensis: 71-78 °C (purified recombinant enzyme, 1 mg/mL protein in 50 mM Na2CO3, pH 9.5, KCl 100 mM, 10 min, loss of 50% activity. Addition of MgATP results in a significant increase of Tm value for IMPDHbt to 78°C) [Alexandre 2015]
Cloning in Burkholderia thailandensis: gene guaB, sequence comparisons, functional recombinant overexpression of the His-tagged soluble enzyme in Escherichia coli strain BL21(DE3)/pDIA17 [Alexandre 2015]
Purification in Burkholderia thailandensis: recombinant soluble His-tagged enzyme from Escherichia coli strain BL21(DE3)/pDIA17 by nickel affinity chromatography and gel filtration [Alexandre 2015]
Names used in Burkholderia thailandensis: BTH_I2056 [Alexandre 2015]; class II IMPDH [Alexandre 2015]; DR63_268 [Alexandre 2015]; guaB [Alexandre 2015]; IMPDH [Alexandre 2015]; IMPDHbt [Alexandre 2015]; inosine-5'-monophosphate dehydrogenase [Alexandre 2015]

Protein in Legionella pneumophila subsp. pneumophila: guaB (Q5ZUR9) [Alexandre 2015]
Natural substrates and products in Legionella pneumophila subsp. pneumophila: IMP + NAD+ + H2O -> XMP + NADH + H+ [Alexandre 2015]
Cofactors in Legionella pneumophila subsp. pneumophila: NAD+ [Alexandre 2015]
Metals and ions in Legionella pneumophila subsp. pneumophila: K+ (required at 20-150 mM) [Alexandre 2015]; MgATP2- (MgATP2- has a drastic impact on the kinetic properties of class I IMPDHs. It increases the thermostability of the enzyme, is a positive effector for the cooperative class I IMPDH IMPDHpp) [Alexandre 2015]
Activators (+) in Legionella pneumophila subsp. pneumophila: MgATP2- (MgATP2- has a drastic impact on the kinetic properties of class I IMPDHs. It increases the thermostability of the enzyme, is a positive effector for the cooperative class I IMPDH IMPDHpp) [Alexandre 2015]
KM in Legionella pneumophila subsp. pneumophila: enzyme IMPDHpp exhibits cooperative kinetics for IMP with MgATP2- as the positive effector [Alexandre 2015]; 0.039 mM for IMP (pH 10.0, 30°C, recombinant enzyme, with MgATP2-) [Alexandre 2015]; 0.052 mM for IMP (pH 10.0, 30°C, recombinant enzyme, without MgATP2-) [Alexandre 2015]; 0.998 mM for NAD+ (pH 10.0, 30°C, recombinant enzyme, without MgATP2-) [Alexandre 2015]; 1.762 mM for NAD+ (pH 10.0, 30°C, recombinant enzyme, with MgATP2-) [Alexandre 2015]
Function in Legionella pneumophila subsp. pneumophila: evolution (classification of bacterial IMPDHs according to the regulation of their catalytic properties and their quaternary structures. Class I IMPDHs are cooperative enzymes for IMP, which are activated by MgATP2- and are octameric in all tested conditions. On the other hand, class II IMPDHs behave as Michaelis-Menten enzymes for both substrates and are tetramers in their apo state or in the presence of IMP, which are shifted to octamers in the presence of NAD+ or MgATP2-) [Alexandre 2015]; metabolism (the enzyme occupies a key position in purine nucleotide metabolism catalyzing the rate-limiting NAD-dependent oxidation of IMP to XMP) [Alexandre 2015]; IMPDH shares a two-domain organization composed of one catalytic domain, a (beta/alpha)8 barrel, and a smaller flanking domain, containing two CBS modules, forming together the so-called Bateman domain, model for the quaternary structure modulation [Alexandre 2015]; physiological function (IMPDH functional regulation, overview) [Alexandre 2015]
Subunits in Legionella pneumophila subsp. pneumophila: IMPDH shares a two-domain organization composed of one catalytic domain, a (beta/alpha)8 barrel, and a smaller flanking domain, containing two CBS modules, forming together the so-called Bateman domain, model for the quaternary structure modulation [Alexandre 2015]; octamer [Alexandre 2015]
Molecular weight in Legionella pneumophila subsp. pneumophila: 440000 Da (recombinant enzyme, gel filtration and analytical ultracentrifugation) [Alexandre 2015]
pH optimum in Legionella pneumophila subsp. pneumophila: 10 [Alexandre 2015]
Temperature optimum in Legionella pneumophila subsp. pneumophila: 30 °C (assay at) [Alexandre 2015]
Thermal stability in Legionella pneumophila subsp. pneumophila: 49-67 °C (purified recombinant enzyme, 1 mg/mL protein in 50 mM K2HPO4, pH 9.0, 50 mM KCl, 10 min, loss of 50% activity. Addition of MgATP2- results in a significant increase of Tm value for IMPDHlpp to 67°C) [Alexandre 2015]
Cloning in Legionella pneumophila subsp. pneumophila: gene guaB, sequence comparisons, functional recombinant overexpression of the His-tagged soluble enzyme in Escherichia coli strain BL21(DE3)/pDIA17 [Alexandre 2015]
Purification in Legionella pneumophila subsp. pneumophila: recombinant soluble His-tagged enzyme from Escherichia coli strain BL21(DE3)/pDIA17 by nickel affinity chromatography and gel filtration [Alexandre 2015]
Names used in Legionella pneumophila subsp. pneumophila: class I IMPDH [Alexandre 2015]; guaB [Alexandre 2015]; IMPDH [Alexandre 2015]; IMPDHlpp [Alexandre 2015]; inosine-5'-monophosphate dehydrogenase [Alexandre 2015]; lpg1723 [Alexandre 2015]

Protein in Klebsiella pneumoniae: studied in [Alexandre 2015]
Natural substrates and products in Klebsiella pneumoniae: IMP + NAD+ + H2O -> XMP + NADH + H+ [Alexandre 2015]
Cofactors in Klebsiella pneumoniae: NAD+ [Alexandre 2015]
Metals and ions in Klebsiella pneumoniae: MgATP2- (MgATP2- has no effect on the catalytic activity of class II IMPDHsa, but has a role in the modulation of the quaternary structure of class II IMPDHs) [Alexandre 2015]
Activators (+) in Klebsiella pneumoniae: MgATP2- (MgATP2- has no effect on the catalytic activity of class II IMPDHsa, but has a role in the modulation of the quaternary structure of class II IMPDHs) [Alexandre 2015]
KM in Klebsiella pneumoniae: Michaelis-Menten kinetics [Alexandre 2015]; 0.053 mM for IMP (pH 8.0, 30°C, recombinant enzyme, with MgATP2-) [Alexandre 2015]; 0.058 mM for IMP (pH 8.0, 30°C, recombinant enzyme, without MgATP2-) [Alexandre 2015]; 1.122 mM for NAD+ (pH 8.0, 30°C, recombinant enzyme, with MgATP2-) [Alexandre 2015]; 1.175 mM for NAD+ (pH 8.0, 30°C, recombinant enzyme, without MgATP2-) [Alexandre 2015]
Function in Klebsiella pneumoniae: evolution (classification of bacterial IMPDHs according to the regulation of their catalytic properties and their quaternary structures. Class I IMPDHs are cooperative enzymes for IMP, which are activated by MgATP2- and are octameric in all tested conditions. On the other hand, class II IMPDHs behave as Michaelis-Menten enzymes for both substrates and are tetramers in their apo state or in the presence of IMP, which are shifted to octamers in the presence of NAD+ or MgATP2-) [Alexandre 2015]; metabolism (the enzyme occupies a key position in purine nucleotide metabolism catalyzing the rate-limiting NAD-dependent oxidation of IMP to XMP) [Alexandre 2015]; IMPDH shares a two-domain organization composed of one catalytic domain, a (beta/alpha)8 barrel, and a smaller flanking domain, containing two CBS modules, forming together the so-called Bateman domain, model for the quaternary structure modulation [Alexandre 2015]; physiological function (IMPDH functional regulation, overview) [Alexandre 2015]
Subunits in Klebsiella pneumoniae: IMPDH shares a two-domain organization composed of one catalytic domain, a (beta/alpha)8 barrel, and a smaller flanking domain, containing two CBS modules, forming together the so-called Bateman domain, model for the quaternary structure modulation [Alexandre 2015]; tetramer or octamer (in the case of IMPDHkp, several peaks are detected, which correspond to tetrameric species and higher oligomeric forms, multiples of tetramers, under equilibrium) [Alexandre 2015]
Molecular weight in Klebsiella pneumoniae: 218000 Da (recombinant tetrameric enzyme, gel filtration and analytical ultracentrifugation) [Alexandre 2015]; 440000 Da (recombinant octameric enzyme, gel filtration and analytical ultracentrifugation) [Alexandre 2015]
pH optimum in Klebsiella pneumoniae: 8.5 [Alexandre 2015]
Temperature optimum in Klebsiella pneumoniae: 30 °C (assay at) [Alexandre 2015]
Cloning in Klebsiella pneumoniae: gene guaB, sequence comparisons, functional recombinant overexpression of the His-tagged soluble enzyme in Escherichia coli strain BL21(DE3)/pDIA17 [Alexandre 2015]
Purification in Klebsiella pneumoniae: recombinant soluble His-tagged enzyme from Escherichia coli strain BL21(DE3)/pDIA17 by nickel affinity chromatography and gel filtration [Alexandre 2015]
Names used in Klebsiella pneumoniae: class II IMPDH [Alexandre 2015]; guaB [Alexandre 2015]; IMPDH [Alexandre 2015]; IMPDHkp [Alexandre 2015]; inosine-5'-monophosphate dehydrogenase [Alexandre 2015]

Protein in Neisseria meningitidis: A1KU15 [Alexandre 2015]
Natural substrates and products in Neisseria meningitidis: IMP + NAD+ + H2O -> XMP + NADH + H+ [Alexandre 2015]
Cofactors in Neisseria meningitidis: NAD+ [Alexandre 2015]
Metals and ions in Neisseria meningitidis: MgATP2- (a positive effector for the cooperative class I IMPDH IMPDHnm) [Alexandre 2015]
Activators (+) in Neisseria meningitidis: MgATP2- (a positive effector for the cooperative class I IMPDH IMPDHnm) [Alexandre 2015]
KM in Neisseria meningitidis: enzyme IMPDHnm exhibits cooperative kinetics for IMP with MgATP2- as the positive effector [Alexandre 2015]; 0.05 mM for IMP (pH 8.0, 30°C, recombinant enzyme, with MgATP2-) [Alexandre 2015]; 0.269 mM for NAD+ (pH 8.0, 30°C, recombinant enzyme, without MgATP2-) [Alexandre 2015]; 0.315 mM for IMP (pH 8.0, 30°C, recombinant enzyme, without MgATP2-) [Alexandre 2015]; 0.477 mM for NAD+ (pH 8.0, 30°C, recombinant enzyme, with MgATP2-) [Alexandre 2015]
Function in Neisseria meningitidis: evolution (classification of bacterial IMPDHs according to the regulation of their catalytic properties and their quaternary structures. Class I IMPDHs are cooperative enzymes for IMP, which are activated by MgATP2- and are octameric in all tested conditions. On the other hand, class II IMPDHs behave as Michaelis-Menten enzymes for both substrates and are tetramers in their apo state or in the presence of IMP, which are shifted to octamers in the presence of NAD+ or MgATP2-) [Alexandre 2015]; metabolism (the enzyme occupies a key position in purine nucleotide metabolism catalyzing the rate-limiting NAD-dependent oxidation of IMP to XMP) [Alexandre 2015]; IMPDH shares a two-domain organization composed of one catalytic domain, a (beta/alpha)8 barrel, and a smaller flanking domain, containing two CBS modules, forming together the Bateman domain, model for the quaternary structure modulation [Alexandre 2015]; physiological function (IMPDH functional regulation, overview) [Alexandre 2015]
Subunits in Neisseria meningitidis: IMPDH shares a two-domain organization composed of one catalytic domain, a (beta/alpha)8 barrel, and a smaller flanking domain, containing two CBS modules, forming together the so-called Bateman domain, model for the quaternary structure modulation [Alexandre 2015]; octamer [Alexandre 2015]
Molecular weight in Neisseria meningitidis: 440000 Da (recombinant enzyme, gel filtration and analytical ultracentrifugation) [Alexandre 2015]
pH optimum in Neisseria meningitidis: 8 [Alexandre 2015]
Temperature optimum in Neisseria meningitidis: 30 °C (assay at) [Alexandre 2015]
Cloning in Neisseria meningitidis: gene guaB, sequence comparisons, functional recombinant overexpression of the His-tagged soluble enzyme in Escherichia coli strain BL21(DE3)/pDIA17 [Alexandre 2015]
Purification in Neisseria meningitidis: recombinant soluble His-tagged enzyme from Escherichia coli strain BL21(DE3)/pDIA17 by nickel affinity chromatography and gel filtration [Alexandre 2015]
Names used in Neisseria meningitidis: class I IMPDH [Alexandre 2015]; guaB [Alexandre 2015]; IMPDH [Alexandre 2015]; IMPDHnm [Alexandre 2015]; inosine-5'-monophosphate dehydrogenase [Alexandre 2015]; NMC1103 [Alexandre 2015]

Protein in Trypanosoma brucei: P50098 [Hedstrom 2009]; Tb10.61.0150 (Q387Q3) [Bessho 2013]
Natural substrates and products in Trypanosoma brucei: inosine 5'-diphosphate + NAD+ + H2O -> xanthosine 5'-diphosphate + NADH + H+ (product: xanthosine 5'-diphosphate is the only product) [Bessho 2013]
Substrates and products in Trypanosoma brucei: inosine 5'-phosphate + NAD+ + H2O -> xanthosine 5'-phosphate + NADH + H+ [Hedstrom 2009]
Cofactors in Trypanosoma brucei: NAD+ [Hedstrom 2009, Bessho 2013]
Inhibitors (-) in Trypanosoma brucei: mizoribine [Hedstrom 2009]; Mycophenolic acid [Hedstrom 2009, Bessho 2013]; mizoribine 5'-monophosphate [Bessho 2013]; NAD+ (substrate inhibition) [Bessho 2013]; ribavirin 5'-monophosphate [Bessho 2013]
Ki in Trypanosoma brucei: 0.0032 mM for ribavirin 5'-monophosphate (pH 8.0, 25°C) [Bessho 2013]; 0.0033 mM for mizoribine 5'-monophosphate (pH 8.0, 25°C) [Bessho 2013]; 0.021 mM for Mycophenolic acid (pH 8.0, 25°C) [Bessho 2013]; 3 mM for NAD+ (pH 8.0, 25°C) [Bessho 2013]
KM in Trypanosoma brucei: 0.03 mM for Inosine 5'-diphosphate (pH 8.0, 25°C) [Bessho 2013]; 1.3 mM for NAD+ (pH 8.0, 25°C) [Bessho 2013]
kcat in Trypanosoma brucei: 0.28 s-1 for Inosine 5'-diphosphate (pH 8.0, 25°C) [Bessho 2013]
Subunits in Trypanosoma brucei: heptamer (7 * 57000, SDS-PAGE) [Bessho 2013]
Molecular weight in Trypanosoma brucei: 57000 Da (7 * 57000, SDS-PAGE) [Bessho 2013]; 389000 Da (sedimentation velocity analysis) [Bessho 2013]; 420000 Da (gel fitlration) [Bessho 2013]
pH optimum in Trypanosoma brucei: 8.5 [Bessho 2013]
Cloning in Trypanosoma brucei: expression in Escherichia coli [Bessho 2013]
Names used in Trypanosoma brucei: IMPDH [Hedstrom 2009]; inosine 5'-monophosphate dehydrogenase [Hedstrom 2009]

References:
[Wilson 1991] Wilson, K.; Collart, F.R.; Huberman, E.; Stringer, J.R.; Ullman, B. Amplification and molecular cloning of the IMP dehydrogenase gene of Leishmania donovani (1991), J. Biol. Chem., 266, 1665-1671.
[Pugh 1993] Pugh, M.E.; Skibo, E.B. Inosine monophosphate dehydrogenase from porcine (Sus scrofa domestica) thymus: Purification and properties (1993), Comp. Biochem. Physiol. B, 2, 381-387.
[Sullivan 2005] Sullivan, W.J.; Dixon, S.E.; Li, C.; Striepen, B.; Queener, S.F. IMP dehydrogenase from the protozoan parasite Toxoplasma gondii (2005), Antimicrob. Agents Chemother., 49, 2172-2179.
[Dobie 2007] Dobie, F.; Berg, A.; Boitz, J.M.; Jardim, A. Kinetic characterization of inosine monophosphate dehydrogenase of Leishmania donovani (2007), Mol. Biochem. Parasitol., 152, 11-21.
[Hedstrom 2009] Hedstrom, L. IMP dehydrogenase: Structure, mechanism, and inhibition (2009), Chem. Rev., 109, 2903-2928.
[Shu 2008] Shu, Q.; Nair, V. Inosine monophosphate dehydrogenase (IMPDH) as a target in drug discovery (2008), Med. Res. Rev., 28, 219-232.
[Bessho 2013] Bessho, T.; Morii, S.; Kusumoto, T.; Shinohara, T.; Noda, M.; Uchiyama, S.; Shuto, S.; Nishimura, S.; Djikeng, A.; Duszenko, M.; Martin, S.K.; Inui, T.; Kubata, K.B. Characterization of the novel Trypanosoma brucei inosine 5-monophosphate dehydrogenase (2013), Parasitology, 140, 735-745.
[Barjau Perez-Milicua 2015] Barjau Perez-Milicua, M.; Zenteno-Savin, T.; Crocker, D.E.; Gallo-Reynoso, J.P. Hypoxanthine-guanine phosphoribosyltransferase and inosine 5-monophosphate dehydrogenase activities in three mammalian species: aquatic (Mirounga angustirostris), semi-aquatic (Lontra longicaudis annectens) and terrestrial (Sus scrofa) (2015), Front. Physiol., 6, 212.
[Wang 2014] Wang, J.; He, K.; Xu, Q.; Chen, N. Mutagenetic study of a novel inosine monophosphate dehydrogenase from Bacillus amyloliquefaciens and its possible application in guanosine production (2014), Biotechnol. Biotechnol. Equip., 28, 102-106.
[Alexandre 2015] Alexandre, T.; Raynal, B.; Rayna, B.; Munier-Lehmann, H. Two classes of bacterial IMPDHs according to their quaternary structures and catalytic properties (2015), PLoS ONE, 10, e0116578.